Caption: Detailed metabolic reconstruction of Calditenuis aerorheumensis from OS based on environmental genome sequence and standardized mRNA reads (reported as RPKM; ). Numbers in colored boxes correspond to enzymes in specific pathways (). ABC, adenosine triphosphate binding cassette; BC, blue copper protein (membrane bound); CO?, potential aerobic CO dehydrogenase complex; DOP, dissolved organic phosphorous; ED, Entner–Doudoroff; EMP, Embden–Meyerhof–Parnas glycolysis; GS, glyoxylate shunt/bypass; HCO, HCO complex (subunits I+III, II); II, succinate dehydrogenase complex; NUO, NADH dehydrogenase complex; PPP, oxidative pentose phosphate pathway; PRX, 1 and 2-cysteine peroxiredoxin; SOD, superoxide dismutase; TCA, tricarboxylic acid cycle; TTR, tetrathionate reductase complex.
Paper: Ecophysiology of an uncultivated lineage of Aigarchaeota from an oxic, hot spring filamentous ‘streamer' community. Jacob P Beam, et al. ISME J. 2016 Jan;10(1):210-224. PMC4681859, F6
Pathway figure: Detailed metabolic reconstruction of Calditenuis aerorheumensis from OS based on environmental genome sequence and standardized mRNA reads (reported as RPKM; )
